The Pseudomonas aeruginosa Hol Holin (Hol Holin) Family (TC 1.E.20)

Transporter Classification Database family. Class 1: Channels/Pores; subclass 1.E: Holins. Superfamily: Holin Holin III Superfamily.

The hol gene (PRF9) product (117 aas) of Pseudomonas aeruginosa PAO1 exhibits a hydrophobicity profile similar to holins of P2 and φCTX phages with two peaks of hydrophobicity that might correspond to either one or two TMSs. Hol functions in conjunction with the lytic enzyme, Lys (PRF24; BAA83168, 209 aas). Hol by itself, when expressed in a broad host-range expression vector under IPTG control exhibited strong lytic activity in both P. aeruginosa and E. coli. Expression of the lys gene plus chloroform (but not minus chloramphenicol) yielded cell lysis. In another expression vector, coexpression of hol and lys induced lysis under conditions where neither gene alone induced lysis (Nakayama et al., 2000). The hol-lys gene system therefore is believed to constitute a chromosomally-encoded autolysis system.

The reaction probably catalyzed by Hol is:

Autolysin (Lys)in → Autolysin (Lys)out